BAF (Brahma (BRM)-associated factor)
Signalling relations curated in SPIKE. Organism: Homo sapiens.
Chromayin remodeling complex

Complex with members: SMARCA4, SMARCB1, SMARCC1, SMARCC2